iCstr1054FB23 (BioModels MODEL2304270001): Reactions with no subsystem (part 3 of 8)
Organism: Corynebacterium striatum
1228 reactions and 418 genes.

270. CYTBD2
   2 H+ + Menaquinol 8 + 0.5 O2 -> H2O + 2 H+ + Menaquinone 8  (default)
   Genes: I6I11_06590 and I6I11_06595 and I6I11_06600 and I6I11_06605
   MetaNetX MNXR97032

271. Menaquinone:FAD oxidoreductase
   FADH2 + Menaquinone 8 + 2 H+ -> FAD + Menaquinol 8  (default)
   Genes: I6I11_07445
   MetaNetX MNXR99213

272. Cytochrome oxidase bd (menaquinol-8: 2 protons) (periplasm)
   2 H+ + Menaquinol 8 + 0.5 O2 -> H2O + 2 H+ + Menaquinone 8  (default)
   Genes: I6I11_09270 and I6I11_02700
   MetaNetX MNXR97032

273. Formate Dehydrogenase (menaquinone-8) (periplasm)
   Formate + 2 H+ + Menaquinone 8 -> CO2 + H+ + Menaquinol 8  (default)
   Genes: I6I11_00880 or I6I11_00875 or (I6I11_00880 and I6I11_00875)
   MetaNetX MNXR99480

274. Nitrate reductase (Menaquinol-8)
   2 H+ + Menaquinol 8 + Nitrate -> H2O + 2 H+ + Menaquinone 8 + Nitrite  (default)
   Genes: I6I11_01355 and I6I11_01360 and I6I11_01365 and I6I11_01370
   Rhea 29139, 29140; MetaNetX MNXR101988

275. Formate Dehydrogenase (menaquinone-8) (periplasm), EC 1.2.2.1
   Formate + 2 H+ + Menaquinone 8 -> CO2 + H+ + Menaquinol 8  (default)
   Genes: I6I11_00880 and I6I11_00875
   MetaNetX MNXR99481

276. Quinol monooxygenase (menaquinol 8)
   Menaquinol 8 + 2 O2 -> 2 H+ + Menaquinone 8 + 2 Superoxide anion  (default)
   Rhea 29183, 29184; MetaNetX MNXR103393

277. Formate Dehydrogenase (menaquinone-8) (periplasm) 2 protons, EC 1.2.2.1
   Formate + 3 H+ + Menaquinone 8 -> CO2 + 2 H+ + Menaquinol 8  (default)
   Genes: I6I11_00875
   MetaNetX MNXR99482

278. Glycolate oxidase
   Glycolate + Menaquinone 8 -> Glyoxylate + Menaquinol 8  (default)
   Genes: I6I11_01145
   MetaNetX MNXR100340

279. Hydrogenase (menaquinone8: 2 protons)
   Hydrogen + 2 H+ + Menaquinone 8 -> 2 H+ + Menaquinol 8  (default)
   Genes: I6I11_11800
   Rhea 29051, 29052; MetaNetX MNXR100754

280. L-Lactate dehydrogenase (menaquinone), EC 1.1.2.3
   L-Lactate + Menaquinone 8 -> Menaquinol 8 + Pyruvate  (default)
   Genes: I6I11_13520 or (I6I11_01280 and I6I11_01285 and I6I11_01290)
   MetaNetX MNXR101275

281. Acetolactate synthase (step 2)
   2-(alpha-Hydroxyethyl)thiamine diphosphate + Pyruvate -> (S)-2-Acetolactate + Thiamine diphosphate + H+  (default)
   Genes: I6I11_09875

282. PDC
   2-(alpha-Hydroxyethyl)thiamine diphosphate <-> Acetaldehyde + Thiamine diphosphate + H+  (default)
   Genes: I6I11_09875

283. Acetaldehyde reversible transport
   Acetaldehyde (acald_e) <-> Acetaldehyde (acald_c)  (default)
   Genes: none (spontaneous)
   MetaNetX MNXR95212

284. Acetolactate synthase
   2-(alpha-Hydroxyethyl)thiamine diphosphate + Pyruvate -> (S)-2-Acetolactate + H+ + Thiamine diphosphate  (default)
   Genes: I6I11_12895

285. Dihydrodipicolinate synthase
   L-Aspartate 4-semialdehyde + Pyruvate -> 2,3-Dihydrodipicolinate + 2 H2O + H+  (default)
   Genes: I6I11_03935
   Rhea 14845, 14846; MetaNetX MNXR125801

286. Dihydrodipicolinate reductase (NADPH), EC 1.3.1.26
   2,3-Dihydrodipicolinate + H+ + NADPH -> NADP+ + 2,3,4,5-Tetrahydrodipicolinate  (default)
   Genes: I6I11_03945
   MetaNetX MNXR134418

287. D Lysinepyruvate aminotransferase
   D-Lysine + Pyruvate <-> 6-Amino-2-oxohexanoate + D-Alanine  (default)
   MetaNetX MNXR97507

288. D-Amino acid dehydrogenase, EC 1.4.99.1
   D-Alanine + FAD + H2O -> FADH2 + Ammonium + Pyruvate + 2 H+  (default)
   Genes: I6I11_03625
   MetaNetX MNXR97073

289. Pyruvate dehydrogenase (lipoamide), EC 1.2.4.1
   H+ + Lipoamide + Pyruvate -> S-Acetyldihydrolipoamide + CO2  (default)
   Genes: (I6I11_04870 and I6I11_05115) or (I6I11_10550 and I6I11_04870 and I6I11_05115)
   MetaNetX MNXR102427

290. Pyruvate oxidase
   H2O + Pyruvate + Ubiquinone-8 -> Acetate + CO2 + Ubiquinol-8  (default)
   Genes: I6I11_06780
   Rhea 29167, 29168; MetaNetX MNXR103067

291. Pyruvate decarboxylase, EC 4.1.1.1
   H+ + Pyruvate -> Acetaldehyde + CO2  (default)
   Genes: I6I11_05655
   Rhea 45484, 45485; KEGG R00224; MetaNetX MNXR103379

292. Superoxide dismutase, EC 1.15.1.1
   2 H+ + 2 Superoxide anion -> Hydrogen peroxide + O2  (default)
   Genes: I6I11_08245
   Rhea 20696, 20697; KEGG R00275; MetaNetX MNXR104498

293. Nitrite transport, extracellular
   Nitrite (no2_c) <-> Nitrite (no2_e)  (default)
   Genes: I6I11_11590 or I6I11_11420
   Rhea 28983, 28984; MetaNetX MNXR101912

294. Nitrite transport in via proton symport, reversible
   H+ (h_e) + Nitrite (no2_e) -> H+ (h_c) + Nitrite (no2_c)  (default)
   Genes: I6I11_11420
   MetaNetX MNXR101984

295. Nitrate transport in via nitrite antiport
   Nitrite (no2_c) + Nitrate (no3_e) -> Nitrite (no2_e) + Nitrate (no3_c)  (default)
   Rhea 28743, 28744; MetaNetX MNXR101995

296. Nitrate reductase (Ubiquinol-8)
   2 H+ + Nitrate + Ubiquinol-8 -> H2O + 2 H+ + Nitrite + Ubiquinone-8  (default)
   Genes: I6I11_01355 or (I6I11_01355 and I6I11_01360 and I6I11_01365 and I6I11_01370)
   Rhea 29147, 29148; MetaNetX MNXR101986

297. Nitrate transport in via nitrite antiport (periplasm)
   Nitrite (no2_c) + Nitrate (no3_p) -> Nitrite (no2_p) + Nitrate (no3_c)  (default)
   Genes: I6I11_01375
   Rhea 28743, 28744; MetaNetX MNXR101995

298. Nitrite transport in via proton symport, reversible (periplasm)
   H+ (h_p) + Nitrite (no2_p) -> H+ (h_c) + Nitrite (no2_c)  (default)
   Genes: I6I11_01375
   MetaNetX MNXR101984

299. Malate dehydrogenase (menaquinone 7 as acceptor)
   L-Malate + Menaquinone 7 -> Menaquinol 7 + Oxaloacetate  (default)
   Genes: I6I11_04080

300. Menauinol oxidase  72 protons
   4 H+ + Menaquinol 7 + 0.5 O2 -> H2O + 4 H+ + Menaquinone 7  (default)
   MetaNetX MNXR97038

301. Lactate-quinone oxidoreductase
   L-Lactate + Menaquinone 7 -> Menaquinol 7 + Pyruvate  (default)
   Genes: I6I11_04080

302. Succinate:D-tartrate antiporter (periplasm)
   Succinate (succ_c) + D-tartrate (tartr__D_p) <-> Succinate (succ_p) + D-tartrate (tartr__D_c)  (default)
   Genes: I6I11_02710
   Rhea 34763, 34764; MetaNetX MNXR104642

303. D Tartrate facilitated transport periplasm
   D-tartrate (tartr__D_p) <-> D-tartrate (tartr__D_c)  (default)
   Rhea 35199, 35200; MetaNetX MNXR104722

304. HMEDR
   (2E)-4-hydroxy-3-methylbut-2-en-1-yl diphosphate + NADH -> H2O + Isopentenyl diphosphate + NAD+ + 2 H+  (default)
   Genes: I6I11_00765

305. 3-Mercaptopyruvate:Cyanide Sulfurtransferase
   Mercaptopyruvate + Sulfite + H+ -> Pyruvate + Thiosulfate  (default)

306. Adenosine 5'-phosphosulfate reductase;, EC 1.8.4.10
   Adenosine 5'-phosphosulfate + Reduced thioredoxin -> AMP + 2 H+ + Sulfite + Oxidized thioredoxin  (default)
   Genes: I6I11_07430 or I6I11_08370 or I6I11_09110
   KEGG R07176; MetaNetX MNXR95901

307. L-methionine-R-sulfoxide reductase, EC 1.8.4.14
   L-methionine-R-sulfoxide + Reduced thioredoxin -> H2O + L-Methionine + Oxidized thioredoxin  (default)
   Genes: I6I11_08370 or I6I11_09110 or I6I11_03330 or (I6I11_08240 and I6I11_08370) or (I6I11_08240 and I6I11_09110)
   KEGG R07608; MetaNetX MNXR138594

308. Aminopeptidase
   Gly-Met + H2O <-> Glycine + L-Methionine  (default)
   Genes: I6I11_03005

309. Gly-Phe aminopeptidase
   Glycylphenylalanine + H2O <-> Glycine + L-Phenylalanine  (default)
   Genes: I6I11_03005

310. Gly-Try aminopeptidase
   Gly-Tyr + H2O <-> Glycine + L-Tyrosine  (default)
   Genes: I6I11_03005

311. Glycine oxidase
   Glycine + H2O + O2 -> Glyoxylate + Hydrogen peroxide + H+ + Ammonia  (default)
   Genes: I6I11_04220

312. Phenylalanine racemase
   L-Phenylalanine <-> D-phenylalanine  (default)

313. D Amino acid dehydrogenase  phe D
   FAD + H2O + D-phenylalanine -> FADH2 + Ammonium + Phenylpyruvate + 2 H+  (default)
   Genes: I6I11_03625

314. Methionine oxidation (spontaneous)
   Hydrogen peroxide + L-Methionine -> H2O + L Methionine S oxide  (default)
   Genes: none (spontaneous)
   MetaNetX MNXR101479

315. MS_1
   L-Homocysteine + 5 Methyltetrahydropteroyltri L glutamate C25H36N8O12 <-> Tetrahydropteroyltri L glutamate C24H34N8O12 + L-Methionine  (default)

316. L methionine R oxide reductase  trdrd
   L methionine R oxide + Reduced thioredoxin -> H2O + L-Methionine + Oxidized thioredoxin  (default)
   MetaNetX MNXR101485

317. Hydrogen peroxide reductase (thioredoxin), EC 1.11.1.15, 1.11.1.16
   Hydrogen peroxide + Reduced thioredoxin -> 2 H2O + Oxidized thioredoxin  (default)
   Genes: I6I11_08370 or I6I11_09110 or I6I11_03725 or I6I11_06200 or (I6I11_09110 and I6I11_03725) or (I6I11_09110 and I6I11_06200)
   MetaNetX MNXR104815

318. Phosphatidate transport via ABC system (n-C14:0, periplasm)
   ATP + H2O + 1,2-ditetradecanoyl-sn-glycerol 3-phosphate -> ADP + H+ + 1,2-ditetradecanoyl-sn-glycerol 3-phosphate + Phosphate  (default)
   Genes: I6I11_02695 or I6I11_05555
   MetaNetX MNXR102305

319. Fatty acid synthase  n C140, EC 2.3.1.85
   Dodecanoate (n-C12:0) + 3 H+ + Malonyl CoA + 2 NADPH -> CO2 + CoA + H2O + 2 NADP+ + Tetradecanoate (n-C14:0)  (default)
   Genes: I6I11_06700 or I6I11_06230
   MetaNetX MNXR99390

320. Fatty acid biosynthesis (n-C14:1)
   Dodecanoyl-ACP (n-C12:0ACP) + H+ + Malonyl-[acyl-carrier protein] + NADPH -> Acyl carrier protein + CO2 + H2O + NADP+ + Cis-tetradec-7-enoyl-[acyl-carrier protein] (n-C14:1)  (default)
   Genes: I6I11_05885
   MetaNetX MNXR99417

321. Fatty-acyl-ACP hydrolase, EC 3.1.2.14
   H2O + Cis-tetradec-7-enoyl-[acyl-carrier protein] (n-C14:1) -> Acyl carrier protein + Tetradecenoate (n-C14:1) + 2 H+  (default)
   Genes: I6I11_06700
   MetaNetX MNXR99093

322. Fatty-acyl-ACP hydrolase, EC 3.1.2.14
   H2O + Cis-hexadec-9-enoyl-[acyl-carrier protein] (n-C16:1) -> Acyl carrier protein + Hexadecenoate (n-C16:1) + 2 H+  (default)
   Genes: I6I11_06700
   MetaNetX MNXR99103

323. Fatty acid synthase  n C100, EC 2.3.1.85
   3 H+ + Malonyl CoA + 2 NADPH + Octanoate (n-C8:0) -> CO2 + CoA + Decanoate (n-C10:0) + H2O + 2 NADP+  (default)
   Genes: I6I11_06700 or I6I11_06230
   MetaNetX MNXR99382

324. Fatty acid synthase  n C120, EC 2.3.1.85
   Decanoate (n-C10:0) + 3 H+ + Malonyl CoA + 2 NADPH -> CO2 + CoA + Dodecanoate (n-C12:0) + H2O + 2 NADP+  (default)
   Genes: I6I11_06700 or I6I11_06230
   MetaNetX MNXR99386

325. Pyruvate dehydrogenase (dihydrolipoamide dehydrogenase) reversible, EC 1.8.1.4
   Dihydrolipoamide + NAD+ -> H+ + Lipoamide + NADH  (default)
   Genes: I6I11_10550
   Rhea 33059, 33060; KEGG R01698; MetaNetX MNXR100066

326. Oxoglutarate dehydrogenase (lipoamide), EC 1.2.4.2
   2-Oxoglutarate + H+ + Lipoamide <-> CO2 + S Succinyldihydrolipoamide  (default)
   Genes: I6I11_01090
   MetaNetX MNXR95657

327. Oxoglutarate dehydrogenase (dihydrolipoamide S-succinyltransferase), EC 2.3.1.61
   CoA + S Succinyldihydrolipoamide -> Dihydrolipoamide + Succinyl-CoA  (default)
   Genes: I6I11_04870
   MetaNetX MNXR95656

328. (S)-alpha-hydroxyglutarate dehydrogenase, EC 1.1.1.272, 1.1.1.399
   (S)-2-Hydroxyglutarate + NAD+ <-> 2-Oxoglutarate + H+ + NADH  (default)
   Genes: I6I11_05540
   MetaNetX MNXR95630

329. Cadaverine aminotranferase
   1,5-Diaminopentane + 2-Oxoglutarate -> L-Glutamate + H2O + Piperideine  (default)
   MetaNetX MNXR97139

330. Piperideine dehydrogenase, EC 1.5.1
   2 H2O + NAD+ + Piperideine -> 5-Aminopentanoate + 2 H+ + NADH  (default)
   MetaNetX MNXR103138

331. Glutarate hydroxylase
   2-Oxoglutarate + Glutarate + O2 -> (S)-2-Hydroxyglutarate + CO2 + Succinate  (default)

332. 2 oxoglutarate decarboxylase, EC 4.1.1.71
   2-Oxoglutarate + H+ -> CO2 + Succinic semialdehyde  (default)
   Genes: I6I11_11140 or I6I11_12895 or I6I11_01090
   Rhea 10524, 10525; KEGG R00272; MetaNetX MNXR102243

333. Pyridoxal-5-phosphate synthase
   Glyceraldehyde 3-phosphate + L-Glutamine + Alpha-D-Ribose 5-phosphate -> L-Glutamate + 3 H2O + H+ + Phosphate + Pyridoxal 5'-phosphate  (default)
   Genes: I6I11_12105 or (I6I11_12100 and I6I11_12105)
   MetaNetX MNXR103011

334. Phosphoribosylformylglycinamidine synthase, EC 6.3.5.3
   ATP + N2-Formyl-N1-(5-phospho-D-ribosyl)glycinamide + L-Glutamine + H2O -> ADP + 2-(Formamido)-N1-(5-phospho-D-ribosyl)acetamidine + L-Glutamate + H+ + Phosphate  (default)
   Genes: I6I11_06725
   Rhea 17129, 17130; MetaNetX MNXR138721

335. Phosphoribosylaminoimidazole synthase, EC 6.3.3.1
   ATP + 2-(Formamido)-N1-(5-phospho-D-ribosyl)acetamidine -> ADP + 5-amino-1-(5-phospho-D-ribosyl)imidazole + Phosphate  (default)
   Genes: I6I11_06680
   Rhea 23032, 23033; MetaNetX MNXR138720

336. 4 amino 5 hydroxymethyl 2 methylpyrimidine synthetase
   5-amino-1-(5-phospho-D-ribosyl)imidazole + H2O -> 4-Amino-5-hydroxymethyl-2-methylpyrimidine + Glycolaldehyde + 0.5 O2 + Phosphate + H+  (default)
   Genes: I6I11_04210
   MetaNetX MNXR95633

337. Hydroxymethylpyrimidine kinase (ATP), EC 2.7.1.49
   4-Amino-5-hydroxymethyl-2-methylpyrimidine + ATP -> 4-Amino-2-methyl-5-phosphomethylpyrimidine + ADP + 2 H+  (default)
   Genes: I6I11_02590 or I6I11_05415
   MetaNetX MNXR143164

338. Phosphomethylpyrimidine kinase, EC 2.7.4.7
   4-Amino-2-methyl-5-phosphomethylpyrimidine + ATP + H+ -> 2-Methyl-4-amino-5-hydroxymethylpyrimidine diphosphate + ADP  (default)
   Genes: I6I11_02590
   MetaNetX MNXR143305

339. 2-Methyl-4-amino-5-hydroxymethylpyrimidine diphosphatase
   2-Methyl-4-amino-5-hydroxymethylpyrimidine diphosphate + H2O -> 4-Amino-2-methyl-5-phosphomethylpyrimidine + 2 H+ + Phosphate  (default)
   Genes: I6I11_09075
   MetaNetX MNXR142616

340. Phosphoribosylaminoimidazole carboxylase, EC 4.1.1.21
   5-amino-1-(5-phospho-D-ribosyl)imidazole + CO2 <-> 5-amino-1-(5-phospho-D-ribosyl)imidazole-4-carboxylate + 2 H+  (default)
   Genes: I6I11_12465 or (I6I11_12460 and I6I11_12465)
   Rhea 10792, 10793; MetaNetX MNXR95646

341. 4-amino-2-methyl-5-phosphomethylpyrimidine synthetase
   5-amino-1-(5-phospho-D-ribosyl)imidazole + H2O + NAD+ -> 4-Amino-2-methyl-5-phosphomethylpyrimidine + 2 Formate + 5 H+ + NADH  (default)
   Genes: I6I11_04210
   MetaNetX MNXR142626

342. FORMCOAL
   ATP + CoA + Formate <-> AMP + Formyl-CoA(4-) + Diphosphate  (default)
   MetaNetX MNXR99618

343. Formate transport via diffusion
   Formate (for_c) -> Formate (for_e)  (default)
   Genes: I6I11_11420
   Rhea 29679, 29680; MetaNetX MNXR99620

344. Formate transport in via proton symport
   Formate (for_e) + H+ (h_e) -> Formate (for_c) + H+ (h_c)  (default)
   Genes: I6I11_11420
   MetaNetX MNXR99621

345. Formate transport via diffusion (extracellular to periplasm)
   Formate (for_e) <-> Formate (for_p)  (default)
   Rhea 29679, 29680; MetaNetX MNXR99620

346. Formate dehydrogenase (quinone-8) (periplasm)
   Formate + 2 H+ + Ubiquinone-8 -> CO2 + H+ + Ubiquinol-8  (default)
   Genes: I6I11_00880 or I6I11_00875 or (I6I11_00880 and I6I11_00875)
   Rhea 29075, 29076; MetaNetX MNXR99478

347. Formate dehydrogenase (quinone-8) (periplasm), EC 1.2.2.1
   Formate + 2 H+ + Ubiquinone-8 -> CO2 + H+ + Ubiquinol-8  (default)
   Genes: I6I11_00880 and I6I11_00875
   MetaNetX MNXR99479

348. Hydrolysis of Leucylleucine in the small intestine for cellular uptake, EC 3.4.13
   H2O + Leucylleucine <-> 2 L-Leucine  (default)
   Genes: I6I11_04860
   MetaNetX MNXR101050

349. Phospho-threonine phosphatase
   H2O + L-Threonine O-3-phosphate <-> Phosphate + L-Threonine  (default)

350. L-threonine efflux transport via proton antiport (periplasm)
   H+ (h_p) + L-Threonine (thr__L_c) -> H+ (h_c) + L-Threonine (thr__L_p)  (default)
   Genes: I6I11_09705 or I6I11_11865 or I6I11_05660
   Rhea 28995, 28996; MetaNetX MNXR104851

351. L-threonine transport via diffusion (extracellular to periplasm)
   L-Threonine (thr__L_e) <-> L-Threonine (thr__L_p)  (default)
   Rhea 35019, 35020; MetaNetX MNXR104852

352. Na+/Isovalerate symport (periplasm)
   3-Methylbutanoic acid (3mb_p) + Sodium (na1_p) -> 3-Methylbutanoic acid (3mb_c) + Sodium (na1_c)  (default)
   Genes: I6I11_13435
   MetaNetX MNXR94917

353. P-aminobenzoyl glutamate transport via diffusion (extracellular to periplasm)
   4-aminobenzoyl-glutamate (4abzglu_e) <-> 4-aminobenzoyl-glutamate (4abzglu_p)  (default)

354. P-aminobenzoyl glutamate:H+ symporter
   4-aminobenzoyl-glutamate (4abzglu_p) + H+ (h_p) -> 4-aminobenzoyl-glutamate (4abzglu_c) + H+ (h_c)  (default)
   Genes: I6I11_13290

355. 5-Dehydro-D-gluconate transport (transport mechanism unknown - evidence from biolog data)
   5-Dehydro-D-gluconate (5dglcn_e) <-> 5-Dehydro-D-gluconate (5dglcn_c)  (default)

356. L-idonate 5-dehydrogenase, EC 1.1.1.264, 1.1.1.366
   5-Dehydro-D-gluconate + H+ + NADH <-> L-Idonate + NAD+  (default)
   Rhea 21172, 21173; KEGG R05683; MetaNetX MNXR100801

357. 5-Dehydro-D-gluconate transport via diffusion (extracellular to periplasm)
   5-Dehydro-D-gluconate (5dglcn_e) <-> 5-Dehydro-D-gluconate (5dglcn_p)  (default)
   MetaNetX MNXR95067

358. 5-Dehydro-D-gluconate transport via proton symport, reversible (periplasm)
   5-Dehydro-D-gluconate (5dglcn_p) + H+ (h_p) -> 5-Dehydro-D-gluconate (5dglcn_c) + H+ (h_c)  (default)
   Genes: I6I11_12645
   Rhea 28819, 28820; MetaNetX MNXR95066

359. 6 aminopenicillanic acid transport via outer membrane porin
   6 Aminopenicillanic acid (6apa_e) <-> 6 Aminopenicillanic acid (6apa_p)  (default)
   MetaNetX MNXR95094

360. Penicillin Amidase, EC 3.5.1.11
   H2O + Penicillin G C16H18N2O4S <-> 6 Aminopenicillanic acid + Phenylacetic acid  (default)
   KEGG R04103; MetaNetX MNXR102481

361. Phenylacetic acid transport via sodium symport MSF
   Sodium (na1_p) + Phenylacetic acid (pac_p) <-> Sodium (na1_c) + Phenylacetic acid (pac_c)  (default)
   MetaNetX MNXR102322

362. 6 acetylthiohexanoic acid transport via diffusion  extracellular to periplasm
   6 acetylthiohexanoic acid + H+ -> 6 acetylthiohexanoic acid  (default)

363. Fatty acid  CoA ligase  6 acetylthiohexanoate transport via vectoral Co A coupling
   6 acetylthiohexanoic acid + ATP + CoA + H+ + H+ -> 6 Acetylthiohexanoyl CoA + AMP + Diphosphate  (default)

364. Acyl CoA dehydrogenase  6 acetylthiohexanoyl CoA
   6 Acetylthiohexanoyl CoA + FAD <-> 6 acetylthiohex 2 enoyl CoA + FADH2 + 2 H+  (default)

365. 3 hydroxyacyl CoA dehydratase  3 hydroxy 6 acetylthiohexanoyl CoA
   6 acetylthiohex 2 enoyl CoA + H2O <-> 3 Hydroxy 6 acetylthiohexanoyl CoA  (default)
   Genes: I6I11_00350

366. 3 hydroxyacyl CoA dehydrogenase  3 oxo 6acetylthiohexanoyl CoA
   3 Hydroxy 6 acetylthiohexanoyl CoA + NAD+ -> 3 Oxo 6 acetylthiohexanoyl CoA + H+ + NADH  (default)
   Genes: I6I11_00375

367. Acetyl CoA C acyltransferase  3 oxo 6 acetylthiohexanoyl CoA
   3 Oxo 6 acetylthiohexanoyl CoA + CoA -> 4 Acetylthiobutanoyl CoA + Acetyl-CoA  (default)

368. Acyl CoA dehydrogenase  4 acetylthiobutanoyl CoA
   4 Acetylthiobutanoyl CoA + FAD <-> 4 acetylthiobut 2 enoyl CoA + FADH2 + 2 H+  (default)

369. 3 hydroxyacyl CoA dehydratase  3 hydroxy 4 acetylthiobutanoyl CoA
   4 acetylthiobut 2 enoyl CoA + H2O <-> 3 Hydroxy 4 acetylthiobutanyl CoA  (default)
   Genes: I6I11_00350

370. 3 Hydroxy 4 Acetylthiobutanoyl CoA Hydrolase
   3 Hydroxy 4 acetylthiobutanyl CoA + H2O + H+ -> 3 Hydroxy 4 acetylthiobutanoic acid + CoA  (default)
   Genes: I6I11_03225

371. S 3 Hydroxyacetylthio acid transport diffusion C40   periplasm
   3 Hydroxy 4 acetylthiobutanoic acid (3h4atb_p) <-> 3 Hydroxy 4 acetylthiobutanoic acid (3h4atb_c)  (default)

372. ABG4t2
   4-aminobenzoate-glutamate (abg4_e) + H+ (h_e) -> 4-aminobenzoate-glutamate (abg4_c) + H+ (h_c)  (default)
   Genes: I6I11_13290

373. 4 aminobutyrate reversible transport in via proton symport
   4-Aminobutanoate (4abut_e) + H+ (h_e) -> 4-Aminobutanoate (4abut_c) + H+ (h_c)  (default)
   Genes: I6I11_00995
   Rhea 28915, 28916; MetaNetX MNXR94994

374. 4-aminobutyrate transport via diffusion (extracellular to periplasm)
   4-Aminobutanoate (4abut_e) <-> 4-Aminobutanoate (4abut_p)  (default)
   Rhea 35035, 35036; MetaNetX MNXR94993

375. GABA transport via ABC system  periplasm
   4-Aminobutanoate + ATP + H2O -> 4-Aminobutanoate + ADP + H+ + Phosphate  (default)
   Genes: I6I11_03410

376. 4-aminobutyrate transport in via proton symport (periplasm)
   4-Aminobutanoate (4abut_p) + H+ (h_p) -> 4-Aminobutanoate (4abut_c) + H+ (h_c)  (default)
   Genes: I6I11_01005
   Rhea 28915, 28916; MetaNetX MNXR94994

377. Acetoacetate transport (transport mechanism unknown - evidence from biolog data)
   Acetoacetate (acac_e) <-> Acetoacetate (acac_c)  (default)

378. N-Acetyl-D-glucosamine transport via PEP:Pyr PTS
   N-Acetyl-D-glucosamine + Phosphoenolpyruvate -> N-Acetyl-D-glucosamine 6-phosphate + Pyruvate  (default)
   Genes: I6I11_07225 or (I6I11_03765 and I6I11_03780)
   MetaNetX MNXR95253

379. ACTD_1
   Diacetyl + NADH + H+ -> R Acetoin + NAD+  (default)
   Genes: I6I11_05885

380. Acetoin dehydrogenase
   R Acetoin + CoA + NAD+ -> Acetaldehyde + Acetyl-CoA + H+ + NADH  (default)
   Genes: I6I11_00385
   MetaNetX MNXR95420

381. Acetoin efflux  via ABC system
   R Acetoin + ATP + H2O -> R Acetoin + ADP + H+ + Phosphate  (default)
   Genes: I6I11_11925 and I6I11_06500
   MetaNetX MNXR95425

382. Acetoin transport via ABC system
   R Acetoin + ATP + H2O -> R Acetoin + ADP + H+ + Phosphate  (default)
   Genes: I6I11_11925 or (I6I11_11925 and I6I11_06500)
   MetaNetX MNXR95424

383. ARSR
   R Acetoin <-> S-acetoin  (default)

384. R R  butanediol dehydrogenase, EC 1.1.1.4
   R R 2 3 Butanediol + NAD+ <-> R Acetoin + H+ + NADH  (default)
   Genes: I6I11_10655
   MetaNetX MNXR96327

385. Acetate transport via diffusion (extracellular to periplasm)
   Acetate (ac_e) <-> Acetate (ac_p)  (default)
   Rhea 27814, 27815; MetaNetX MNXR95431

386. Acetate reversible transport via proton symport (periplasm)
   Acetate (ac_p) + H+ (h_p) -> Acetate (ac_c) + H+ (h_c)  (default)
   Genes: I6I11_13435
   MetaNetX MNXR95429

387. Na+/Acetate symport (periplasm)
   Acetate (ac_p) + Sodium (na1_p) -> Acetate (ac_c) + Sodium (na1_c)  (default)
   Genes: I6I11_13435
   MetaNetX MNXR95430

388. ADPribose diphosphatase, EC 3.6.1.13
   ADPribose + H2O -> AMP + 2 H+ + Alpha-D-Ribose 5-phosphate  (default)
   Genes: I6I11_01165 or I6I11_02750 or I6I11_04985
   MetaNetX MNXR95480

389. Phosphoribosylpyrophosphate synthetase, EC 2.7.6.1
   ATP + Alpha-D-Ribose 5-phosphate <-> AMP + H+ + 5-Phospho-alpha-D-ribose 1-diphosphate  (default)
   Genes: I6I11_00480
   MetaNetX MNXR103215

390. NAPRTase (rev), EC 2.4.2.11
   H+ + Nicotinate + 5-Phospho-alpha-D-ribose 1-diphosphate <-> Nicotinate D-ribonucleotide + Diphosphate  (default)
   Genes: I6I11_06355
   Rhea 13393, 13394; MetaNetX MNXR101910

391. Pseudouridylate synthase
   Alpha-D-Ribose 5-phosphate + Uracil -> H2O + Pseudouridine 5 phosphate  (default)
   Genes: I6I11_04580
   MetaNetX MNXR103310

392. YUMP synthetase
   Alpha-D-Ribose 5-phosphate + Uracil <-> H2O + Pseudouridine 5 phosphate  (default)
   Genes: I6I11_08325 or I6I11_11690 or I6I11_03990 or I6I11_04580
   MetaNetX MNXR103310

393. Ribose 5-phosphate phosphatase
   H2O + Alpha-D-Ribose 5-phosphate -> Phosphate + D-Ribose  (default)
   Genes: I6I11_08150 or I6I11_02435 or I6I11_05130
   MetaNetX MNXR103410

394. Ribokinase, EC 2.7.1.15
   ATP + D-Ribose -> ADP + H+ + Alpha-D-Ribose 5-phosphate  (default)
   Genes: I6I11_12625 or I6I11_03440
   MetaNetX MNXR103431

395. Ribose-5-phosphate isomerase, EC 5.3.1.6
   Alpha-D-Ribose 5-phosphate <-> D-Ribulose 5-phosphate  (default)
   Genes: I6I11_05985
   MetaNetX MNXR104084

396. Transketolase, EC 2.2.1.1
   Alpha-D-Ribose 5-phosphate + D-Xylulose 5-phosphate <-> Glyceraldehyde 3-phosphate + Sedoheptulose 7-phosphate  (default)
   Genes: I6I11_02230
   MetaNetX MNXR104868

397. D ribose transport out via ABC system
   ATP + H2O + D-Ribose -> ADP + H+ + Phosphate + D-Ribose  (default)
   Genes: I6I11_03435 and I6I11_06215
   Rhea 29903, 29904; MetaNetX MNXR104035

398. D-ribose transport via ABC system, EC 3.6.3.17
   ATP + H2O + D-Ribose -> ADP + H+ + Phosphate + D-Ribose  (default)
   Genes: I6I11_12430 or I6I11_06220 or (I6I11_03435 and I6I11_06215) or (I6I11_06215 and I6I11_06220) or (I6I11_12415 and I6I11_12425 and I6I11_12420)
   Rhea 29903, 29904; MetaNetX MNXR104034

399. Ribose transport via diffusion (extracellular to periplasm)
   D-Ribose (rib__D_e) <-> D-Ribose (rib__D_p)  (default)
   MetaNetX MNXR104036

400. D-ribose transport via ABC system (periplasm), EC 3.6.3.17
   ATP + H2O + D-Ribose -> ADP + H+ + Phosphate + D-Ribose  (default)
   Genes: I6I11_00245 or I6I11_03435 or I6I11_06215
   Rhea 29903, 29904; MetaNetX MNXR104034

401. Acetamide transport, extracellular
   Acetamide (ad_e) -> Acetamide (ad_c)  (default)
   MetaNetX MNXR95496

402. Amidase, EC 3.5.1.4
   Acetamide + H2O -> Acetate + Ammonium  (default)
   Genes: I6I11_08205
   Rhea 45048, 45049; KEGG R00321; MetaNetX MNXR95815

403. Dipeptide transport via ABC system ala-gln
   Ala-Gln + ATP + H2O -> ADP + Ala-Gln + H+ + Phosphate  (default)
   Genes: I6I11_05890

404. Dipeptide transport via ABC system ala-gly
   L-alanylglycine + ATP + H2O -> ADP + L-alanylglycine + H+ + Phosphate  (default)
   Genes: I6I11_05890

405. L Alaninylhistidine transport via diffusion  extracellular to periplasm
   L alaninylhistidine (alahis_e) <-> L alaninylhistidine (alahis_p)  (default)

406. L Alaninylhistidine  Ala His  transport via ABC system  periplasm
   L alaninylhistidine + ATP + H2O -> ADP + L alaninylhistidine + H+ + Phosphate  (default)
   Genes: (I6I11_05585 and I6I11_05590) or (I6I11_05585 and I6I11_05590 and I6I11_05580)

407. Aminopeptidase  Ala His
   L alaninylhistidine + H2O -> L-Alanine + L-Histidine  (default)
   Genes: I6I11_04860

408. Dipeptide transport via ABC system ala-his
   Ala-His + ATP + H2O -> ADP + Ala-His + H+ + Phosphate  (default)
   Genes: I6I11_05890

409. Dipeptide transport via ABC system ala-leu
   Ala-Leu + ATP + H2O -> ADP + L alaninylleucine + H+ + Phosphate  (default)
   Genes: I6I11_05890

410. Aminopeptidase  Ala Leu
   L alaninylleucine + H2O -> L-Alanine + L-Leucine  (default)
   Genes: I6I11_04860

411. L Alaninylleucine transport via diffusion  extracellular to periplasm
   Ala-Leu <-> L alaninylleucine  (default)

412. L Alaninylleucine  Ala Leu  transport via ABC system  periplasm
   L alaninylleucine + ATP + H2O -> ADP + L alaninylleucine + H+ + Phosphate  (default)
   Genes: (I6I11_05585 and I6I11_05590) or (I6I11_05585 and I6I11_05590 and I6I11_05580)

413. L Alaninylthreonine transport via diffusion  extracellular to periplasm
   L alaninylthreonine (ala_L_Thr__L_e) <-> L alaninylthreonine (ala_L_Thr__L_p)  (default)

414. L Alaninylthreonine  Ala thr  transport via ABC system  periplasm
   L alaninylthreonine + ATP + H2O -> ADP + L alaninylthreonine + H+ + Phosphate  (default)
   Genes: (I6I11_05585 and I6I11_05590) or (I6I11_05585 and I6I11_05590 and I6I11_05580)

415. Aminopeptidase  Ala Thr
   L alaninylthreonine + H2O -> L-Alanine + L-Threonine  (default)
   Genes: I6I11_04860

416. Dipeptide transport via ABC system ala-thr
   Ala-L-Thr-L + ATP + H2O -> ADP + Ala-L-Thr-L + H+ + Phosphate  (default)
   Genes: I6I11_05890

417. L Alaninyltryptophan transport via diffusion  extracellular to periplasm
   L alaninyltryptophan (alatrp_e) <-> L alaninyltryptophan (alatrp_p)  (default)

418. L Alaninyltryptophan  Ala Trp  transport via ABC system  periplasm
   L alaninyltryptophan + ATP + H2O -> ADP + L alaninyltryptophan + H+ + Phosphate  (default)
   Genes: (I6I11_05585 and I6I11_05590) or (I6I11_05585 and I6I11_05590 and I6I11_05580)

419. Aminopeptidase  Ala Trp
   L alaninyltryptophan + H2O -> L-Alanine + L-Tryptophan  (default)
   Genes: I6I11_04860

420. L-alanine transport via ABC system
   L-Alanine + ATP + H2O -> ADP + L-Alanine + H+ + Phosphate  (default)
   Genes: I6I11_02985 or I6I11_02990
   MetaNetX MNXR95703

421. L alanine reversible transport via proton symport
   L-Alanine (ala__L_e) + H+ (h_e) -> L-Alanine (ala__L_c) + H+ (h_c)  (default)
   Genes: I6I11_12800 or I6I11_04355 or I6I11_06145
   Rhea 29443, 29444; MetaNetX MNXR95704

422. Alanine-Sodium symporter
   L-Alanine (ala__L_e) + Sodium (na1_e) -> L-Alanine (ala__L_c) + Sodium (na1_c)  (default)
   Genes: I6I11_12800 or I6I11_04355 or I6I11_06485
   Rhea 29283, 29284; MetaNetX MNXR95692

423. L-alanine transport via diffusion (extracellular to periplasm)
   L-Alanine (ala__L_e) <-> L-Alanine (ala__L_p)  (default)
   MetaNetX MNXR95706

424. L-alanine transport in via sodium symport (periplasm)
   L-Alanine (ala__L_p) + Sodium (na1_p) -> L-Alanine (ala__L_c) + Sodium (na1_c)  (default)
   Genes: I6I11_12800
   Rhea 29283, 29284; MetaNetX MNXR95692

425. Aldehyde dehydrogenase  indole 3 acetaldehyde  NADP, EC 1.2.1.5
   H2O + Indole 3 acetaldehyde + NADP+ -> 2 H+ + Indole 3 acetate + NADPH  (default)
   Genes: I6I11_07350 or I6I11_08925
   MetaNetX MNXR95746

426. Indole 3 acetic acid export  periplasm
   H+ (h_p) + Indole 3 acetate (ind3ac_c) -> H+ (h_c) + Indole 3 acetate (ind3ac_p)  (default)

427. Indole 3 acetate transport  exterior
   Indole 3 acetate (ind3ac_p) <-> Indole 3 acetate (ind3ac_e)  (default)

428. Allantoate amidohydrolase, EC 3.5.3.9
   Allantoate + 2 H2O + 2 H+ -> CO2 + 2 Ammonium + (-)-Ureidoglycolate  (default)
   Genes: I6I11_12745
   Rhea 32279, 32280; MetaNetX MNXR95768

429. Aldose reductase (acetol)
   Acetol cytosol + H+ + NADPH -> (S)-Propane-1,2-diol + NADP+  (default)
   MetaNetX MNXR95789